The MdmD Complementing Protein 1 (Mcp1) Family (TC 9.B.178)

Transporter Classification Database family. Class 9: Incompletely Characterized Transport Systems; subclass 9.B: Putative transport proteins. 8 transport systems.

9.B.178.1.1  The Mdm10 complementing protein, Mcp1 of 302 aas, a member of the DUF1691 Superfamily (Tan et al. 2013). A second compementing protein, Mcp2 (Q06567) is not related to Mcp1 and lacks TMSs, but when overexpressed, it gives the same supressive phenotype. All homologues of Mcp1 seem to derive from fungi.
  Example: Mcp1 (YOR228c) of Saccharomyces cerevisiae [Fungi]
  Protein: MCP1 (Q12106) - Mitochondrial adapter protein MCP1 - Saccharomyces cerevisiae (strain ATCC 204508 / S288c) (Baker's yeast) - 5 TMS - Mitochondrion outer membrane / Multi-pass membrane protein

9.B.178.1.2  N2, N2-dimethyl guanosine tRNA methyltransferase of 1045 aas with a 5 TMS N-terminus of the Pfam DUF1691 Superfamily.
  Example: DUF1691 containing enyzme of Aspergillus clavatus [Fungi]
  Protein: ACLA_060600 (A1CC48) - N2,N2-dimethylguanosine tRNA methyltransferase, putative - Aspergillus clavatus (strain ATCC 1007 / CBS 513.65 / DSM 816 / NCTC 3887 / NRRL 1) - 6 TMS

9.B.178.1.3  DUF1691 protein of 333 aas and 5 TMSs
  Example: DUF1691 protein of Aspergillus niger [Fungi]
  Protein: G3XTF1 - Uncharacterized protein - Aspergillus niger (strain ATCC 1015 / CBS 113.46 / FGSC A1144 / LSHB Ac4 / NCTC 3858a / NRRL 328 / USDA 3528.7) - 5 TMS

9.B.178.1.4  Uncharacterized protein of 304 aas
  Example: UP of Botryotinia fuckeliana (Noble rot fungus) (Botrytis cinerea) [Fungi]
  Protein: M7U6M0 - Putative-dimethylguanosine trna methyltransferase protein - Botryotinia fuckeliana (strain BcDW1) (Noble rot fungus) - 5 TMS

9.B.178.1.5  Uncharacterized protein
  Example: UP of Cryptococcus neoformans (Filobasidiella neoformans) [Fungi]
  Protein: Q55JG4 - Putative uncharacterized protein - Cryptococcus neoformans var. neoformans serotype D (strain B-3501A) - 5 TMS

9.B.178.1.6  Uncharacterized protein of 245 aas and 5 TMSs
  Example: UP of Serpula lacrymans (Dry rot fungus) [Fungi]
  Protein: Q55JG4 - Putative uncharacterized protein - Cryptococcus neoformans var. neoformans serotype D (strain B-3501A) - 5 TMS

9.B.178.1.7  Uncharacterized protein of 267 aas
  Example: UP of Acanthamoeba castellanii [Amebozoa]
  Protein: ACA1_055300 (L8H5H7) - Uncharacterized protein - Acanthamoeba castellanii str. Neff - 5 TMS

9.B.178.1.8  Uncharacterized protein of 229 aas
  Example: UP of Naegleria gruberi (Amoeba) [Heterolobosea]
  Protein: NAEGRDRAFT_61830 (D2UZ68) - Predicted protein - Naegleria gruberi (Amoeba) - 5 TMS